RHEA:34291: chalcone 4'-O-glucosyltransferase

Enzyme classification: EC 2.4.1.286, chalcone 4'-O-glucosyltransferase
Equation: 2',4,4',6'-tetrahydroxychalcone + UDP-alpha-D-glucose = 2',4,4',6'-tetrahydroxychalcone 4'-O-beta-D-glucoside + UDP + H(+)
Participants:
- 2',4,4',6'-tetrahydroxychalcone: CHEBI:15413; formula C15H12O5, charge 0; SMILES O=C(/C=C/c1ccc(O)cc1)c1c(O)cc(O)cc1O
- UDP-alpha-D-glucose [UDP-α-D-glucose(2−)]: CHEBI:58885; formula C15H22N2O17P2, charge -2; SMILES O=c1ccn([C@@H]2O[C@H](COP(=O)([O-])OP(=O)([O-])O[C@H]3O[C@H](CO)[C@@H](O)[C@H](O)[C@H]3O)[C@@H](O)[C@H]2O)c(=O)[nH]1
- 2',4,4',6'-tetrahydroxychalcone 4'-O-beta-D-glucoside [2',4,4',6'-tetrahydroxychalcone 4'-O-β-D-glucoside]: CHEBI:66906; formula C21H22O10, charge 0; SMILES O=C(/C=C/c1ccc(O)cc1)c1c(O)cc(O[C@@H]2O[C@H](CO)[C@@H](O)[C@H](O)[C@H]2O)cc1O
- UDP [UDP(3−)]: CHEBI:58223; formula C9H11N2O12P2, charge -3; SMILES O=c1ccn([C@@H]2O[C@H](COP(=O)([O-])OP(=O)([O-])[O-])[C@@H](O)[C@H]2O)c(=O)[nH]1
- H(+) [hydron]: CHEBI:15378; formula H, charge 1; SMILES [H+]
Reaction SMILES (left to right): O=C(/C=C/C1=CC=C(O)C=C1)C1=C(O)C=C(O)C=C1O.O=C1C=CN([C@@H]2O[C@H](COP(=O)([O-])OP(=O)([O-])O[C@H]3O[C@H](CO)[C@@H](O)[C@H](O)[C@H]3O)[C@@H](O)[C@H]2O)C(=O)N1>>O=C(/C=C/C1=CC=C(O)C=C1)C1=C(O)C=C(O[C@@H]2O[C@H](CO)[C@@H](O)[C@H](O)[C@H]2O)C=C1O.O=C1C=CN([C@@H]2O[C@H](COP(=O)([O-])OP(=O)([O-])[O-])[C@@H](O)[C@H]2O)C(=O)N1.[H+]
Status: approved, chemically balanced.
Gene Ontology function: GO:0102890 chalcone 4'-O-glucosyltransferase activity
Cross-references: MetaCyc RXN-8453; KEGG R08006
Specific form of: a 2-acylphloroglucinol + UDP-alpha-D-glucose = a 2-acylphloroglucinol 1-O-beta-D-glucoside + UDP (RHEA:56072)

Enzymes curated in Swiss-Prot (1 proteins, 1 organisms):
- Antirrhinum majus (Garden snapdragon): Chalcone 4'-O-glucosyltransferase (Q33DV3; experimental; PMID:16832053)

Literature: PMID:16832053
